EC 1.6.5.2: NAD(P)H dehydrogenase (quinone)

Reaction catalysed:
- a quinone + NADH + H(+) = a quinol + NAD(+)
- a quinone + NADPH + H(+) = a quinol + NADP(+)
Other names: azoreductase; dehydrogenase, reduced nicotinamide adenine dinucleotide (phosphate, quinone); diaphorase; DT-diaphorase; flavoprotein NAD(P)H-quinone reductase; menadione oxidoreductase; menadione reductase; NAD(P)H:(quinone-acceptor)oxidoreductase; NAD(P)H: menadione oxidoreductase; NAD(P)H2 dehydrogenase (quinone); NAD(P)H dehydrogenase; NAD(P)H menadione reductase; NAD(P)H-quinone dehydrogenase; NAD(P)H-quinone oxidoreductase; NADH-menadione reductase; naphthoquinone reductase; p-benzoquinone reductase; phylloquinone reductase; quinone reductase; reduced NAD(P)H dehydrogenase; reduced nicotinamide-adenine dinucleotide (phosphate) dehydrogenase; viologen accepting pyridine nucleotide oxidoreductase; vitamin K reductase; vitamin-K reductase
Comments:
- The enzyme catalyzes a two-electron reduction and has a preference for short-chain acceptor quinones, such as ubiquinone, benzoquinone, juglone and duroquinone.
- The animal, but not the plant, form of the enzyme is inhibited by dicoumarol.
- Formerly EC 1.6.99.2.
Class: Oxidoreductases (EC 1.-.-.-) > Acting on NADH or NADPH (EC 1.6.-.-) > With a quinone or similar compound as acceptor (EC 1.6.5.-)
Rhea reactions: a quinone + NADH + H(+) = a quinol + NAD(+) (RHEA:46160); a quinone + NADPH + H(+) = a quinol + NADP(+) (RHEA:46164)
Cofactors recorded on its proteins: FMN (208), FAD (8)
Pathways recorded on its proteins:
- Cofactor biosynthesis; ubiquinone biosynthesis (2)

Swiss-Prot proteins (274 in 169 organisms):
- Acidiphilium cryptum (strain JF-5): Acry_2002 (A5G020)
- Acidithiobacillus ferrooxidans (strain ATCC 23270 / DSM 14882 / CIP 104768 / NCIMB 8455) (Ferrobacillus ferrooxidans (strain ATCC 23270)): AFE_0460 (B7J4K3)
- Acidithiobacillus ferrooxidans (strain ATCC 53993 / BNL-5-31) (Leptospirillum ferrooxidans (ATCC 53993)): Lferr_0620 (B5EMU4)
- Acidovorax ebreus (strain TPSY) (Diaphorobacter sp. (strain TPSY)): Dtpsy_0057 (B9M9X5)
- Afipia carboxidovorans (strain ATCC 49405 / DSM 1227 / KCTC 32145 / OM5) (Oligotropha carboxidovorans): OCAR_5077 (B6JBZ6)
- Agrobacterium fabrum (strain C58 / ATCC 33970) (Agrobacterium tumefaciens (strain C58)): Atu1728 (P58795)
- Alkalilimnicola ehrlichii (strain ATCC BAA-1101 / DSM 17681 / MLHE-1): Mlg_1277 (Q0A961)
- Arabidopsis thaliana (Mouse-ear cress): FQR1 (Q9LSQ5), At4g27270 (Q6NQE2), At4g36750 (O23207), At5g58800 (Q9LUX9), NQR (Q9LK88)
- Archaeoglobus fulgidus (strain ATCC 49558 / DSM 4304 / JCM 9628 / NBRC 100126 / VC-16): AF_0343 (O29904)
- Aromatoleum aromaticum (strain DSM 19018 / LMG 30748 / EbN1) (Azoarcus sp. (strain EbN1)): AZOSEA12720 (Q5P5L5)
- Azoarcus olearius: azo2968 (A1K9S9)
- Azorhizobium caulinodans (strain ATCC 43989 / DSM 5975 / JCM 20966 / LMG 6465 / NBRC 14845 / NCIMB 13405 / ORS 571): AZC_4089 (A8HRS7)
- Azotobacter vinelandii (strain DJ / ATCC BAA-1303): Avin_00380 (C1DFX8)
- Beijerinckia indica subsp. indica (strain ATCC 9039 / DSM 1715 / NCIMB 8712): Bind_1932 (B2IEF8)
- Bradyrhizobium diazoefficiens (strain JCM 10833 / BCRC 13528 / IAM 13628 / NBRC 14792 / USDA 110): blr7568 (Q89D74)
- Bradyrhizobium sp. (strain BTAi1 / ATCC BAA-1182): BBta_1650 (A5ECG6)
- Bradyrhizobium sp. (strain ORS 278): BRADO6142 (A4Z0W6)
- Brucella abortus (strain 2308): BAB1_1070 (Q2YQ23)
- Brucella abortus (strain S19): BAbS19_I09910 (B2S5Q9)
- Brucella abortus biovar 1 (strain 9-941): BruAb1_1054 (Q57D82)
- Brucella anthropi (strain ATCC 49188 / DSM 6882 / CCUG 24695 / JCM 21032 / LMG 3331 / NBRC 15819 / NCTC 12168 / Alc 37) (Ochrobactrum anthropi): Oant_2136 (A6X0U8)
- Brucella canis (strain ATCC 23365 / NCTC 10854 / RM-666): BCAN_A1063 (A9M560)
- Brucella melitensis biotype 1 (strain ATCC 23456 / CCUG 17765 / NCTC 10094 / 16M): BMEI0936 (Q8YH68)
- Brucella melitensis biotype 2 (strain ATCC 23457): BMEA_A1089 (C0RJ23)
- Brucella ovis (strain ATCC 25840 / 63/290 / NCTC 10512): BOV_1014 (A5VQI8)
- Brucella suis (strain ATCC 23445 / NCTC 10510): BSUIS_A1092 (B0CGJ9)
- Brucella suis biovar 1 (strain 1330): BR1049 (Q8G0P0)
- Burkholderia ambifaria (strain ATCC BAA-244 / DSM 16087 / CCUG 44356 / LMG 19182 / AMMD) (Burkholderia cepacia (strain AMMD)): Bamb_6077 (Q0B2K2)
- Burkholderia ambifaria (strain MC40-6): BamMC406_5841 (B1Z3G9)
- Burkholderia cenocepacia (strain ATCC BAA-245 / DSM 16553 / LMG 16656 / NCTC 13227 / J2315 / CF5610) (Burkholderia cepacia (strain J2315)): BceJ2315_63650 (B4EPK7)
- Burkholderia cenocepacia (strain HI2424): Bcen2424_6131 (A0KCF0)
- Burkholderia lata (strain ATCC 17760 / DSM 23089 / LMG 22485 / NCIMB 9086 / R18194 / 383): Bcep18194_C7634 (Q39LI8)
- Burkholderia multivorans (strain ATCC 17616 / 249): Bmul_6057 (A9AT43)
- Burkholderia orbicola (strain AU 1054): Bcen_5766 (Q1BIC1)
- Burkholderia orbicola (strain MC0-3): Bcenmc03_6613 (B1KBY1)
- Burkholderia vietnamiensis (strain G4 / LMG 22486) (Burkholderia cepacia (strain R1808)): Bcep1808_6600 (A4JT91)
- Candida albicans (strain SC5314 / ATCC MYA-2876) (Yeast): PST1 (A0A1D8PHR5), PST2 (Q59Y37), PST3 (A0A1D8PT02), YCP4 (A0A1D8PT03)
- Caulobacter sp. (strain K31): Caul_4332 (B0SZC3)
- Caulobacter vibrioides (strain ATCC 19089 / CIP 103742 / CB 15) (Caulobacter crescentus): CC_0791 (Q9AA17)
- Caulobacter vibrioides (strain NA1000 / CB15N) (Caulobacter crescentus): CCNA_00833 (B8H1H5)
- Cavia porcellus (Guinea pig): NQO1 (Q8CHK7)
- Chelativorans sp. (strain BNC1): Meso_1341 (Q11IN8)
- Chromohalobacter israelensis (strain ATCC BAA-138 / DSM 3043 / CIP 106854 / NCIMB 13768 / 1H11) (Chromohalobacter salexigens): Csal_1148 (Q1QYF4)
- Citrobacter koseri (strain ATCC BAA-895 / CDC 4225-83 / SGSC4696): kefF (A8ALQ5), kefG (A8AQP1), CKO_02047 (A8AI59)
- Cronobacter sakazakii (strain ATCC BAA-894) (Enterobacter sakazakii): kefG (A7ME22)
- Cupriavidus metallidurans (strain ATCC 43123 / DSM 2839 / NBRC 102507 / CH34) (Ralstonia metallidurans): Rmet_4096 (Q1LFW3)
- Deinococcus radiodurans (strain ATCC 13939 / DSM 20539 / JCM 16871 / CCUG 27074 / LMG 4051 / NBRC 15346 / NCIMB 9279 / VKM B-1422 / R1): DR_A0214 (Q9RYU4)
- Dictyostelium discoideum (Social amoeba): rtn4ip1 (Q54II4)
- Drosophila melanogaster (Fruit fly): Rtn4ip1 (Q8IPZ3)
- Enterobacter cloacae: nfsB (Q01234)
- Enterobacter sp. (strain 638): kefF (A4W6F2), kefG (A4WFE5), Ent638_1516 (A4W916)
- Erwinia tasmaniensis (strain DSM 17950 / CFBP 7177 / CIP 109463 / NCPPB 4357 / Et1/99): kefG (B2VK48)
- Escherichia coli (strain 55989 / EAEC): kefF (B7L4G9), kefG (B7L4M8), EC55989_1114 (B7LFB3)
- Escherichia coli (strain ATCC 8739 / DSM 1576 / NBRC 3972 / NCIMB 8545 / WDCM 00012 / Crooks): kefF (B1IRD0), kefG (B1IPB3), EcolC_2591 (B1IV93)
- Escherichia coli (strain K12 / DH10B): kefF (B1XC47), kefG (B1X6K1), ECDH10B_1076 (B1X9C5)
- Escherichia coli (strain K12 / MC4100 / BW2952): kefF (C4ZPX2), kefG (C4ZUK7), BWG_0858 (C4ZQD2)
- Escherichia coli (strain K12): chrR (P0AGE6), kefF (P0A754), kefG (P0A756), nfsB (P38489), wrbA (P0A8G6), qorB (P39315)
- Escherichia coli (strain SE11): kefF (B6HYZ7), kefG (B6I2R0), ECSE_1066 (B6I980)
- Escherichia coli (strain SMS-3-5 / SECEC): kefF (B1LFY0), EcSMS35_2120 (B1LJ00)
- Escherichia coli (strain UTI89 / UPEC): kefF (Q1RGF2), kefG (Q1R5T1), UTI89_C1067 (Q1RDL3)
- Escherichia coli O127:H6 (strain E2348/69 / EPEC): kefF (B7UI92), kefG (B7UK62), E2348C_1055 (B7UNY7)
- Escherichia coli O139:H28 (strain E24377A / ETEC): kefF (A7ZHD9), kefG (A7ZSM7), EcE24377A_1122 (A7ZKA9)
- Escherichia coli O157:H7: chrR (P0AGE7), kefF (Q8XA24), kefG (P0A758), Z1423/Z1504 (Q8X4B4)
- Escherichia coli O157:H7 (strain EC4115 / EHEC): kefF (B5YZ82), kefG (B5YTQ8), ECH74115_1242 (B5YU47)
- Escherichia coli O17:K52:H18 (strain UMN026 / ExPEC): kefF (B7N7S1), kefG (B7NDW0), ECUMN_1186 (B7N3F9)
- Escherichia coli O1:K1 / APEC: kefF (A1A795), kefG (A1AGN7), Ecok1_09050 (A1A9Q9)
- Escherichia coli O45:K1 (strain S88 / ExPEC): kefF (B7MAG9), kefG (B7MCW7), ECS88_1018 (B7MIE9)
- Escherichia coli O6:H1 (strain CFT073 / ATCC 700928 / UPEC): kefF (P0A755), kefG (P0A757), c1140 (P0A8G7)
- Escherichia coli O6:K15:H31 (strain 536 / UPEC): kefF (Q0TLU3), kefG (Q0TCA9), ECP_1003 (Q0TJ63)
- Escherichia coli O7:K1 (strain IAI39 / ExPEC): kefF (B7NHF0), kefG (B7NMB9), ECIAI39_2150 (B7NLC1)
- Escherichia coli O8 (strain IAI1): kefF (B7M0E3), kefG (B7M1Q3), ECIAI1_1048 (B7M8Y8)
- Escherichia coli O81 (strain ED1a): kefF (B7MNQ3), kefG (B7N1D3)
- Escherichia coli O9:H4 (strain HS): kefF (A7ZVZ8), kefG (A8A5F9), EcHS_A1117 (A7ZYV7)
- Escherichia fergusonii (strain ATCC 35469 / DSM 13698 / CCUG 18766 / IAM 14443 / JCM 21226 / LMG 7866 / NBRC 102419 / NCTC 12128 / CDC 0568-73): kefF (B7LVT7), kefG (B7LS58), EFER_1155 (B7LP27)
- Geobacter metallireducens (strain ATCC 53774 / DSM 7210 / GS-15): Gmet_0771 (Q39XL1)
- Geobacter sulfurreducens (strain ATCC 51573 / DSM 12127 / PCA): GSU0804 (Q74F05)
- Geotalea daltonii (strain DSM 22248 / JCM 15807 / FRC-32) (Geobacter daltonii): Geob_3294 (B9M4V3)
- Geotalea uraniireducens (strain Rf4) (Geobacter uraniireducens): Gura_2508 (A5G4G8)
- Gluconacetobacter diazotrophicus (strain ATCC 49037 / DSM 5601 / CCUG 37298 / CIP 103539 / LMG 7603 / PAl5): GDI1484 (A9HFY5)
- Halorhodospira halophila (strain DSM 244 / SL1) (Ectothiorhodospira halophila (strain DSM 244 / SL1)): Hhal_0608 (A1WUN2)
- Homo sapiens (Human): NQO1 (P15559)
- Hydrogenovibrio crunogenus (strain DSM 25203 / XCL-2) (Thiomicrospira crunogena): Tcr_1010 (Q31GW8)
- Klebsiella aerogenes (Enterobacter aerogenes): kefF (Q9X755)
- Klebsiella variicola (strain 342) (Klebsiella pneumoniae): kefF (B5Y1Z9), KPK_3530 (B5XXP0)
- Kluyveromyces marxianus (Yeast) (Candida kefyr): QOR (Q8NJJ9)
- Marinobacter nauticus (strain ATCC 700491 / DSM 11845 / VT8) (Marinobacter aquaeolei): Maqu_3134 (A1U5D9)
- Marinomonas sp. (strain MWYL1): Mmwyl1_4139 (A6W2V6)
- Methanosarcina acetivorans (strain ATCC 35395 / DSM 2834 / JCM 12185 / C2A): MA_1189 (P58796)
- Methanosarcina barkeri (strain Fusaro / DSM 804): Mbar_A1914 (Q46B88)
- Methanosarcina mazei (strain ATCC BAA-159 / DSM 3647 / Goe1 / Go1 / JCM 11833 / OCM 88) (Methanosarcina frisia): MM_2224 (Q8PUV4)
- Methylobacterium radiotolerans (strain ATCC 27329 / DSM 1819 / JCM 2831 / NBRC 15690 / NCIMB 10815 / 0-1): Mrad2831_3831 (B1LY35)
- Methylobacterium sp. (strain 4-46): M446_2368 (B0UFU2)
- Methylocella silvestris (strain DSM 15510 / CIP 108128 / LMG 27833 / NCIMB 13906 / BL2): Msil_3216 (B8EMJ5)
- Methylorubrum extorquens (strain CM4 / NCIMB 13688) (Methylobacterium extorquens): Mchl_4647 (B7KQ28)
- Methylorubrum extorquens (strain PA1) (Methylobacterium extorquens): Mext_4280 (A9VY95)
- Methylorubrum populi (strain ATCC BAA-705 / NCIMB 13946 / BJ001) (Methylobacterium populi): Mpop_4797 (B1ZJX9)
- Mus musculus (Mouse): Nqo1 (Q64669)
- Mycobacterium tuberculosis (strain ATCC 25618 / H37Rv): lpdA (P9WHH7)
- Mycobacterium tuberculosis (strain CDC 1551 / Oshkosh): lpdA (P9WHH6)
- Nitrobacter winogradskyi (strain ATCC 25391 / DSM 10237 / CIP 104748 / NCIMB 11846 / Nb-255): Nwi_0978 (Q3SU01)
- Nitrosococcus oceani (strain ATCC 19707 / BCRC 17464 / JCM 30415 / NCIMB 11848 / C-107): Noc_2414 (Q3J8H5)
- Oryza sativa subsp. japonica (Rice): Os01g0953600 (Q941Z0), Os01g0954000 (Q941Y8)
- Paraburkholderia phymatum (strain DSM 17167 / CIP 108236 / LMG 21445 / STM815) (Burkholderia phymatum): Bphy_3669 (B2JML0)
- Paraburkholderia phytofirmans (strain DSM 17436 / LMG 22146 / PsJN) (Burkholderia phytofirmans): Bphyt_6351 (B2T8L2)
- Paracoccus denitrificans (strain Pd 1222): Pden_4564 (A1BAT3)
- Parvibaculum lavamentivorans (strain DS-1 / DSM 13023 / NCIMB 13966): Plav_2222 (A7HVA3)
- Pectobacterium atrosepticum (strain SCRI 1043 / ATCC BAA-672) (Erwinia carotovora subsp. atroseptica): kefG (Q6CZU4)
- Pectobacterium carotovorum subsp. carotovorum (strain PC1): kefG (C6DG98)
- Photorhabdus laumondii subsp. laumondii (strain DSM 15139 / CIP 105565 / TT01) (Photorhabdus luminescens subsp. laumondii): plu1964 (Q7N5I5)
- Pongo abelii (Sumatran orangutan) (Pongo pygmaeus abelii): NQO1 (Q5RD31)
- Pseudomonas aeruginosa (strain ATCC 15692 / DSM 22644 / CIP 104116 / JCM 14847 / LMG 12228 / 1C / PRS 101 / PAO1): PA0949 (Q9I509)
- Pseudomonas putida (Arthrobacter siderocapsulatus): chrR (Q93T20)
- Pseudomonas putida (strain ATCC 47054 / DSM 6125 / CFBP 8728 / NCIMB 11950 / KT2440): chrR (Q88FF8)
- Rattus norvegicus (Rat): Nqo1 (P05982)
- Rhizobium johnstonii (strain DSM 114642 / LMG 32736 / 3841) (Rhizobium leguminosarum bv. viciae): RL1951 (Q1MHW6)
- Rhizobium meliloti (strain 1021) (Ensifer meliloti) (Sinorhizobium meliloti): R01635 (Q92PU3), RA0183 (Q930L2), RA1061 (Q92Y27)
- Rhizobium rhizogenes (strain K84 / ATCC BAA-868) (Agrobacterium radiobacter): Arad_2057 (B9JEB9)
- Rhizorhabdus wittichii (strain DSM 6014 / CCUG 31198 / JCM 15750 / NBRC 105917 / EY 4224 / RW1) (Sphingomonas wittichii): Swit_2810 (A5VA47)
- Rhodopseudomonas palustris (strain ATCC BAA-98 / CGA009): RPA0909 (Q6NBB9)
- Rhodopseudomonas palustris (strain BisA53): RPE_0710 (Q07TR7)
- Rhodopseudomonas palustris (strain BisB18): RPC_0784 (Q21B81)
- Rhodopseudomonas palustris (strain BisB5): RPD_4352 (Q130C0)
- Rhodopseudomonas palustris (strain HaA2): RPB_4506 (Q2IRH1)
- Rhodopseudomonas palustris (strain TIE-1): Rpal_0979 (B3QFA1)
- Rhodospirillum centenum (strain ATCC 51521 / SW): RC1_1936 (B6ITN1)
- Rhodospirillum rubrum (strain ATCC 11170 / ATH 1.1.1 / DSM 467 / LMG 4362 / NCIMB 8255 / S1): Rru_A0373 (Q2RXG7)
- Salmonella agona (strain SL483): kefF (B5F766), kefG (B5F8H0), SeAg_B1078 (B5F202)
- Salmonella arizonae (strain ATCC BAA-731 / CDC346-86 / RSK2980): kefF (A9MQG7), SARI_01881 (A9MH45)
- Salmonella choleraesuis (strain SC-B67): kefF (Q57TH5), kefG (Q57J14)
- Salmonella dublin (strain CT_02021853): kefF (B5FI28), kefG (B5FJN2), SeD_A1194 (B5FR47)
- Salmonella enteritidis PT4 (strain P125109): kefF (B5R1S3), kefG (B5R2A9), SEN0983 (B5R056)
- Salmonella gallinarum (strain 287/91 / NCTC 13346): kefF (B5RGB7), kefG (B5RGZ7), SG1008 (B5R6H0)
- Salmonella heidelberg (strain SL476): kefF (B4TII5), kefG (B4TKN3), SeHA_C1229 (B4TEP2)
- Salmonella newport (strain SL254): kefF (B4T6L1), kefG (B4SUV8), SNSL254_A1214 (B4T2V2)
- Salmonella paratyphi A (strain AKU_12601): kefG (B5BH04), SSPA1609 (B5BBG6)
- Salmonella paratyphi A (strain ATCC 9150 / SARB42): kefG (Q5PL20), SPA1731 (Q5PG91)
- Salmonella paratyphi B (strain ATCC BAA-1250 / SPB7): kefG (A9MT18), SPAB_02430 (A9N6R4)
- Salmonella paratyphi C (strain RKS4594): kefF (C0Q4M9), kefG (C0Q0D4), SPC_2630 (C0Q886)
- Salmonella schwarzengrund (strain CVM19633): kefF (B4TWT0), kefG (B4TXG0), SeSA_A1183 (B4TSN0)
- Salmonella typhi: kefF (Q8Z9K1), kefG (P65511), STY1155 (Q8Z7N9)
- Salmonella typhimurium (strain LT2 / SGSC1412 / ATCC 700720): kefF (Q8ZRW3), kefG (P65510), STM1119 (Q8ZQ40)
- Serratia proteamaculans (strain 568): kefG (A8GKL4), Spro_1813 (A8GCS6)
- Shigella boydii serotype 18 (strain CDC 3083-94 / BS512): kefF (B2U254)
- Shigella boydii serotype 4 (strain Sb227): kefF (Q326I7)
- Shigella dysenteriae serotype 1 (strain Sd197): kefF (Q32K50), kefG (Q32B14), SDY_0980 (Q32HQ6)
- Shigella flexneri: chrR (P0AGE8), kefF (Q83SQ4), kefG (Q83PX9), SF1008 (P0A8G8)
- Shigella flexneri serotype 5b (strain 8401): kefF (Q0T8E9), kefG (Q0SZW5), SFV_1016 (Q0T630)
- Shigella sonnei (strain Ss046): kefF (Q3Z5W3), SSON_1014 (Q3Z3B7)
- Sinorhizobium fredii (strain NBRC 101917 / NGR234): NGR_c14790 (C3MCH2)
- Solanum tuberosum (Potato): Q8H9D2
- Solidesulfovibrio magneticus (strain ATCC 700980 / DSM 13731 / RS-1) (Desulfovibrio magneticus): DMR_02110 (C4XGC2)
- Synechocystis sp. (strain ATCC 27184 / PCC 6803 / Kazusa): arsH (P74312)
- Syntrophobacter fumaroxidans (strain DSM 10017 / MPOB): Sfum_3387 (A0LNQ8)
- Syntrophus aciditrophicus (strain SB): SYNAS_03520 (Q2LPM7)
- Tolumonas auensis (strain DSM 9187 / NBRC 110442 / TA 4): Tola_0084 (C4L7R5)
- Trichlorobacter lovleyi (strain ATCC BAA-1151 / DSM 17278 / SZ) (Geobacter lovleyi): Glov_0105 (B3E9H6)
- Triphysaria versicolor (Yellow owl's clover): Q9AYU0
- Xanthobacter versatilis: Xaut_1023 (A7IE31)
- Yersinia enterocolitica serotype O:8 / biotype 1B (strain NCTC 13174 / 8081): kefG (A1JS77), YE1941 (A1JMU2)
- Yersinia pestis: kefG (Q8ZJC5), YPO1857 (Q8ZF61)
- Yersinia pestis (strain Pestoides F): kefG (A4TGX4), YPDSF_1268 (A4TK49)
- Yersinia pestis bv. Antiqua (strain Angola): kefG (A9R474), YpAngola_A2043 (A9R7R8)
- Yersinia pestis bv. Antiqua (strain Antiqua): kefG (Q1C2S8), YPA_1236 (Q1C8L9)
- Yersinia pestis bv. Antiqua (strain Nepal516): kefG (Q1CCS6), YPN_2266 (Q1CHD6)
- Yersinia pseudotuberculosis serotype I (strain IP32953): kefG (Q664Q4), YPTB1728 (Q66BP3)
- Yersinia pseudotuberculosis serotype IB (strain PB1/+): kefG (B2K5P7), YPTS_1860 (B2K198)
- Yersinia pseudotuberculosis serotype O:1b (strain IP 31758): kefG (A7FNQ1), YpsIP31758_2261 (A7FJ02)
- Yersinia pseudotuberculosis serotype O:3 (strain YPIII): kefG (B1JIU3), YPK_2363 (B1JNA9)
- Zymomonas mobilis subsp. mobilis (strain ATCC 31821 / ZM4 / CP4): trpR (Q9XBR5)
